L-histidine biosynthesis in Gillisella ampelina (strain ATCC BAA-846 / DSM 112012 / S4) (Agrobacterium vitis)

Class: Amino-acid biosynthesis

Sub-pathway: L-histidine from 5-phospho-alpha-D-ribose 1-diphosphate
Step 1 of 9: ATP phosphoribosyltransferase regulatory subunit, gene hisZ (Avi_5795), UniProt B9K1W0
  Location: Cytoplasm
  Function: Required for the first step of histidine biosynthesis. May allow the feedback regulation of ATP phosphoribosyltransferase activity by histidine.
  Evidence for the pathway: by sequence model
Step 2 of 9: Phosphoribosyl-ATP pyrophosphatase, gene hisE (Avi_0038), UniProt B9JXX0, EC 3.6.1.31
  1-(5-phospho-beta-D-ribosyl)-ATP + H2O = 1-(5-phospho-beta-D-ribosyl)-5'-AMP + diphosphate + H(+) [RHEA:22828]
  Location: Cytoplasm
  Evidence for the pathway: by sequence model
Step 4 of 9: 1-(5-phosphoribosyl)-5-[(5-phosphoribosylamino)methylideneamino] imidazole-4-carboxamide isomerase, gene hisA (Avi_0036), UniProt B9JXW8, EC 5.3.1.16
  1-(5-phospho-beta-D-ribosyl)-5-[(5-phospho-beta-D-ribosylamino)methylideneamino]imidazole-4-carboxamide = 5-[(5-phospho-1-deoxy-D-ribulos-1-ylimino)methylamino]-1-(5-phospho-beta-D-ribosyl)imidazole-4-carboxamide [RHEA:15469]
  Location: Cytoplasm
  Evidence for the pathway: by sequence model
